GGCX (Homo sapiens): relations recorded in Comparative Toxicogenomics Database
Gene-to-gene relations here were derived automatically, often by joining two papers through a shared chemical. They need not mean that one gene acts on the other.

GGCX has its expression controlled by NOG [PMID 27188386].
GGCX is affected by 2,3-dimethoxynaphthalene-1,4-dione [PMID 17547211]; FR900359 [PMID 37730182]; Mercury [PMID 17547211]; N-nitrosodimethylamine [PMID 17547211]; acrylamide [PMID 32763439]; aristolochic acid A [PMID 33212167]; cadmium atom [PMID 35301059]; carbamazepine [PMID 25979313]; chromium atom [PMID 17547211]; cobalt dichloride [PMID 19376846]; cyclosporin A [PMID 19770486, 20106945, 25562108, 27989131]; dorsomorphin [PMID 27188386]; doxorubicin [PMID 29803840]; isotretinoin [PMID 20436886]; methotrexate [PMID 24449571]; nickel dichloride [PMID 17547211]; phenobarbital [PMID 19159669]; phenylmercury acetate [PMID 26272509, 27188386]; potassium dichromate [PMID 17547211]; valproic acid [PMID 23179753, 25192806, 28001369].